Reaction: S-Adenosyl-L-methionine + 2-Hydroxyestradiol-17beta <-> S-Adenosyl-L-homocysteine + 2-Methoxyestradiol-17beta (SABIO-RK)
Pathways: Steroid hormone biosynthesis
KEGG Reaction: R04764